A KEGG ortholog group

Functional classification:
  KEGG Orthology (KO) > Brite Hierarchies > Protein families: genetic information processing > Membrane trafficking
  Membrane trafficking > Endosome - Golgi transport > Others > Aftiphilin/p200/gamma-synergin complex

Name of this ortholog: synergin gamma
KEGG ortholog K25219
Symbol: SYNRG

Genes in model organisms:
  Homo sapiens (human): SYNRG
  Mus musculus (house mouse): Synrg
  Rattus norvegicus (rat): Synrg
  Danio rerio (zebrafish): synrg

References:
  Page LJ et al. Gamma-synergin: an EH domain-containing protein that interacts with gamma-adaptin. J Cell Biol 146:993-1004 (1999) PMID:10477754
